Pathway figure: The working model of Tpl2 in protecting against fulminant hepatitis
Paper: Tpl2 Protects Against Fulminant Hepatitis Through Mobilization of Myeloid-Derived Suppressor Cells. Jing Xu, et al. Front Immunol. 2019;10:1980. PMC6710335, F8
Automatic matches of the figure's words to Homo sapiens gene names (unchecked): CXCL2, CXCL1, IL25, CD4
Automatic matches of the figure's words to Mus musculus gene names (unchecked): Cxcl2, Cxcl1, Il17ra, Cd4

Caption: The working model of Tpl2 in protecting against fulminant hepatitis. During the pathogenesis of P. acnes/LPS-induced FH, high levels of IL-25 in the liver microenvironment activated the signaling pathway mediated by IL-17RA/IL-17RB heterodimer receptor in hepatocytes, which were induced the expression of Cxcl1/2 on a Tpl2-dependent manner. Increased CXCL1/2 production promoted the liver recruitment of the immunosuppressive MDSC, which further impaired the proliferation of liver-infiltrated pathogenic CD4+ T cells, and finally suppressed the inflammation-induced acute liver injury.
